# Nucleoside synthesis and metabolism (Plasmodium spp.)
Class: protein

Members:
- Plasmodium falciparum dihydroorotate dehydrogenase
- Plasmodium falciparum purine nucleoside phosphorylase